Pseudomonas aeruginosa UCBPP-PA14 (BioModels MODEL2106110001): Carbon Metabolism
Organism: Pseudomonas aeruginosa UCBPP-PA14
4 reactions and 5 genes.

reaction | equation | compartment | EC | gene rule | PMID
Itaconyl-CoA synthetase | CoA + GTP + Itaconate ⇌ Phosphate + GDP + Itaconyl-CoA | cytosol | 6.2.1.4 | sucC [PA14_43950] and sucD [PA14_43940] | -
Itaconyl-CoA hydratase | L-Citramalyl-CoA ⇌ H2O + Itaconyl-CoA | cytosol | 4.2.1.56 | PA14_52910 | -
Succinyl-CoA:itaconate-CoA transferase | Succinyl-CoA + Itaconate ⇌ Succinate + Itaconyl-CoA | cytosol | 2.8.3.20, 2.8.3.7 | PA14_52870 | -
Citramalyl-CoA lyase | L-Citramalyl-CoA ⇌ Pyruvate + Acetyl-CoA | cytosol | 4.1.3.24, 4.1.3.25 | PA14_52850 | -